gars1 (ZFIN:ZDB-GENE-030131-9174)
GO-CAM causal activity model. Organism: Danio rerio.

Annotated activities:
- gars1 acts causally upstream of or within translation [mutant phenotype: PMID 27008886]